Regulator: BBC3
Type: protein
Organism: Homo sapiens
Identifier: Q9BXH1
Protein name: Bcl-2-binding component 3, isoforms 1/2

Targets:
BBC3 up-regulates BAK1 by binding. PMID 17289999, PMID 22492984
BBC3 up-regulates BAX by binding. PMID 1557433
BBC3 down-regulates the activity of BCL2 by binding. PMID 15694340, PMID 11463392
BBC3 down-regulates the activity of BCL2L1 by binding. PMID 15694340
BBC3 down-regulates BCL2L2 by binding. PMID 15694340
BBC3 down-regulates MCL1 by binding. PMID 15694340
BBC3 up-regulates BAX by relocalization. PMID 19439449